Organism: Homo sapiens
Source: DisGeNet, disease

Members (5):
- ADGRV1, MYO7A, PDZD7, USH2A, WHRN

Category: Usher syndrome type 2